Isovaleric Acidemia (SMP0000524, PW000500)

Organism: Homo sapiens
Category: Metabolite Pathway / Disease

Summary
Isovaleric academia, also called IVA, is an extremely rare inherited inborn error of metabolism (IEM) of leucine metabolism. It is an autosomal recessive disorder that is caused by a deficiency of isovaleryl-CoA dehydrogenase. It is characterized by a build-up of isovaleric acid in the blood and other biofluids. High levels of isovaleric acid lead to a rancid cheese odour. There are two major phenotypes of IVA: (1) an acute form and (2) a late-onset form. The acute form manifests as catastrophic disease in the newborn period and infants become extremely sick in the first week of life. There is usually a history of poor feeding, vomiting, lethargy, and seizures. In the acute form, metabolic acidosis is present, usually with an elevated anion gap and ketosis. There may be secondary hyperammonemia, thrombocytopenia, neutropenia, and sometimes anemia. The late-onset form is characterized by chronic, intermittent episodes of metabolic decompensation. The degree of isovaleryl-CoA dehydrogenase deficiency and the mutations differ between the two extreme presentations. The acute form of IVA is reasonably treatable. Administration of glycine has been shown to reduce isovaleric acidemia in neonates. Glycine is readily conjugated with isovaleric acid, which leads to urinary excretion of the conjugate. A diet that is also restricted in leucine consumption is also useful in treating the disorder.

Reactions and transport
1. Oxoglutaric acid + L-Leucine => Ketoleucine + L-Glutamic acid; enzyme: Branched-chain-amino-acid aminotransferase, cytosolic (BCAT1); EC 2.6.1.42; in Cytosol
2. 3-Hydroxyisovaleryl-CoA => Water + 3-Methylcrotonyl-CoA; enzyme: Enoyl-CoA hydratase, mitochondrial (ECHS1); EC 4.2.1.17; in Mitochondrion
3. Oxoglutaric acid + L-Valine => α-Ketoisovaleric acid + L-Glutamic acid; enzyme: Branched-chain-amino-acid aminotransferase, cytosolic (BCAT1); EC 2.6.1.42; in Cytosol
4. Oxoglutaric acid + L-Isoleucine => 3-Methyl-2-oxovaleric acid + L-Glutamic acid; enzyme: Branched-chain-amino-acid aminotransferase, cytosolic (BCAT1); EC 2.6.1.42; in Cytosol
5. Oxoglutaric acid + (S)-beta-Aminoisobutyric acid <=> L-Glutamic acid + (S)-Methylmalonic acid semialdehyde; enzyme: 4-aminobutyrate aminotransferase, mitochondrial (ABAT); in Mitochondrion
6. NAD + Water + (S)-Methylmalonic acid semialdehyde + Coenzyme A => Propionyl-CoA + Hydrogen carbonate + NADH; enzyme: Methylmalonate-semialdehyde dehydrogenase [acylating], mitochondrial (ALDH6A1); in Mitochondrion
7. Adenosine triphosphate + 3-Methylcrotonyl-CoA + Hydrogen carbonate => 3-Methylglutaconyl-CoA + Adenosine diphosphate; enzyme: Methylcrotonoyl-CoA carboxylase beta chain, mitochondrial (MCCC2), Methylcrotonoyl-CoA carboxylase subunit alpha, mitochondrial (MCCC1); EC 6.4.1.4; in Cytosol
8. Water + 3-Methylglutaconyl-CoA => 3-Hydroxy-3-methylglutaryl-CoA; enzyme: Methylglutaconyl-CoA hydratase, mitochondrial (AUH); EC 4.2.1.18; in Mitochondrion
9. 3-Hydroxy-3-methylglutaryl-CoA => Acetyl-CoA; enzyme: Hydroxymethylglutaryl-CoA lyase, mitochondrial (HMGCL); EC 4.1.3.4; in Mitochondrion
10. 2 Acetyl-CoA => Acetoacetyl-CoA + Coenzyme A; enzyme: Acetyl-CoA acetyltransferase, mitochondrial (ACAT1); EC 2.3.1.9; in Mitochondrion
11. Acetoacetyl-CoA + Water + Acetyl-CoA => Coenzyme A + 3-Hydroxy-3-methylglutaryl-CoA; enzyme: Hydroxymethylglutaryl-CoA synthase, mitochondrial (HMGCS2); EC 2.3.3.10; in Mitochondrion
12. 3-Hydroxy-3-methylglutaryl-CoA => Acetoacetic acid; enzyme: Hydroxymethylglutaryl-CoA lyase, mitochondrial (HMGCL); EC 4.1.3.4; in Mitochondrial Matrix
13. Adenosine triphosphate + Propionyl-CoA + Hydrogen carbonate => S-Methylmalonyl-CoA + Adenosine diphosphate + Phosphate; enzyme: Propionyl-CoA carboxylase beta chain, mitochondrial (PCCB), Propionyl-CoA carboxylase alpha chain, mitochondrial (PCCA); EC 6.4.1.3; in Mitochondrion
14. S-Methylmalonyl-CoA => R-Methylmalonyl-CoA; in Mitochondrion
15. R-Methylmalonyl-CoA => Succinyl-CoA; in Mitochondrion
16. Succinyl-CoA + Acetoacetic acid => Acetoacetyl-CoA + Succinic acid; enzyme: Succinyl-CoA:3-ketoacid coenzyme A transferase 1, mitochondrial (OXCT1); EC 2.8.3.5; in Mitochondrion
17. Water + (S)-Methylmalonic acid semialdehyde + Oxygen => Methylmalonic acid + Hydrogen peroxide; enzyme: Aldehyde oxidase (AOX1); in Mitochondrion
18. Methylmalonic acid => R-Methylmalonyl-CoA; in Mitochondrion
19. NAD + Water + (S)-Methylmalonic acid semialdehyde => Methylmalonic acid + NADH; enzyme: Aldehyde dehydrogenase, mitochondrial (ALDH2); EC 1.2.1.3; in Mitochondrion
20. 3-Methyl-2-oxovaleric acid + Thiamine pyrophosphate => Carbon dioxide + 2-Methyl-1-hydroxypropyl-ThPP; enzyme: 2-oxoisovalerate dehydrogenase (BCKDHB, BCKDHA); EC 1.2.4.4; in Mitochondrion
21. 2-Methyl-1-hydroxypropyl-ThPP => S-(2-Methylpropionyl)-dihydrolipoamide-E; in Mitochondrial Matrix
22. Coenzyme A + S-(2-Methylpropionyl)-dihydrolipoamide-E => Isobutyryl-CoA + Dihydrolipoamide; enzyme: Lipoamide acyltransferase component of branched-chain alpha-keto acid dehydrogenase complex, mitochondrial (DBT); EC 2.3.1.168; in Mitochondrion
23. Isobutyryl-CoA + electron-transfer flavoprotein => Reduced electron-transfer flavoprotein + Methacrylyl-CoA; enzyme: Short/branched chain specific acyl-CoA dehydrogenase, mitochondrial (ACADSB), Short-chain specific acyl-CoA dehydrogenase, mitochondrial (ACADS), Isobutyryl-CoA dehydrogenase, mitochondrial (ACAD8); EC 1.3.8.1; in Mitochondrion
24. Water + Methacrylyl-CoA => (S)-3-Hydroxyisobutyryl-CoA; enzyme: Enoyl-CoA hydratase, mitochondrial (ECHS1); EC 4.2.1.17; in Mitochondrion
25. Water + (S)-3-Hydroxyisobutyryl-CoA => Coenzyme A + (S)-3-Hydroxyisobutyric acid; enzyme: 3-hydroxyisobutyryl-CoA hydrolase, mitochondrial (HIBCH); EC 3.1.2.4; in Mitochondrion
26. NAD + (S)-3-Hydroxyisobutyric acid => (S)-Methylmalonic acid semialdehyde + Hydrogen Ion + NADH; enzyme: Enoyl-CoA hydratase, mitochondrial (ECHS1), 3-hydroxyisobutyrate dehydrogenase, mitochondrial (HIBADH); EC 1.1.1.31; in Mitochondrion
27. Isobutyryl-CoA + electron-transfer flavoprotein <=> Reduced electron-transfer flavoprotein + Methacrylyl-CoA; enzyme: Medium-chain specific acyl-CoA dehydrogenase, mitochondrial (ACADM); EC 1.3.8.7; in Mitochondrion
28. Dihydrolipoamide [Mitochondrion] + NAD [Mitochondrion] => Lipoamide [Mitochondrion] + NADH [Mitochondrial Matrix] + Hydrogen Ion [Mitochondrion]; enzyme: Dihydrolipoyl dehydrogenase E3 (DLD) in Mitochondrial Matrix; EC 1.8.1.4
29. Lipoamide => S-(2-Methylpropionyl)-dihydrolipoamide-E; enzyme: 2-oxoisovalerate dehydrogenase subunit beta, mitochondrial (BCKDHB), 2-oxoisovalerate dehydrogenase subunit alpha, mitochondrial (BCKDHA); EC 1.2.4.4; in Mitochondrial Matrix
30. Lipoamide + 2-Methyl-1-hydroxypropyl-ThPP => Thiamine pyrophosphate + S-(2-Methylbutanoyl)-dihydrolipoamide; enzyme: 2-oxoisovalerate dehydrogenase subunit beta, mitochondrial (BCKDHB), 2-oxoisovalerate dehydrogenase subunit alpha, mitochondrial (BCKDHA); EC 1.2.4.4; in Cytosol
31. Coenzyme A + S-(2-Methylbutanoyl)-dihydrolipoamide => 2-Methylbutyryl-CoA + Dihydrolipoamide; enzyme: Lipoamide acyltransferase component of branched-chain alpha-keto acid dehydrogenase complex, mitochondrial (DBT); EC 2.3.1.168; in Mitochondrion
32. 2-Methylbutyryl-CoA + electron-transfer flavoprotein => Tiglyl-CoA + Reduced electron-transfer flavoprotein; enzyme: Short/branched chain specific acyl-CoA dehydrogenase, mitochondrial (ACADSB), Short-chain specific acyl-CoA dehydrogenase, mitochondrial (ACADS); EC 1.3.8.1; in Mitochondrion
33. Water + Tiglyl-CoA => 2-Methyl-3-hydroxybutyryl-CoA; enzyme: Enoyl-CoA hydratase, mitochondrial (ECHS1); EC 4.2.1.17; in Mitochondrion
34. NAD + 2-Methyl-3-hydroxybutyryl-CoA <=> 2-Methylacetoacetyl-CoA + NADH; enzyme: 3-hydroxyacyl-CoA dehydrogenase type-2 (HSD17B10); in Mitochondrion
35. Coenzyme A + 2-Methylacetoacetyl-CoA => Propionyl-CoA + Acetyl-CoA; enzyme: 3-ketoacyl-CoA thiolase, mitochondrial (ACAA2); EC 2.3.1.16; in Mitochondrion
36. 2-Methylbutyryl-CoA + electron-transfer flavoprotein <=> Tiglyl-CoA + Reduced electron-transfer flavoprotein; enzyme: Medium-chain specific acyl-CoA dehydrogenase, mitochondrial (ACADM); EC 1.3.8.7; in Mitochondrion
37. α-Ketoisovaleric acid + Thiamine pyrophosphate => Carbon dioxide + 2-Methyl-1-hydroxypropyl-ThPP; enzyme: 2-oxoisovalerate dehydrogenase (BCKDHA, BCKDHB); EC 1.2.4.4; in Cytosol
38. Ketoleucine + Thiamine pyrophosphate => Carbon dioxide + 3-Methyl-1-hydroxybutyl-ThPP; enzyme: 2-oxoisovalerate dehydrogenase (BCKDHB, BCKDHA); EC 1.2.4.4; in Mitochondrion
39. 3-Methyl-1-hydroxybutyl-ThPP + 2-Methyl-1-hydroxypropyl-ThPP => Thiamine pyrophosphate; enzyme: 2-oxoisovalerate dehydrogenase subunit alpha, mitochondrial (BCKDHA), 2-oxoisovalerate dehydrogenase subunit beta, mitochondrial (BCKDHB); EC 1.2.4.4; in Mitochondrial Matrix
40. 3-Methyl-1-hydroxybutyl-ThPP + Lipoamide => S-(3-Methylbutanoyl)-dihydrolipoamide-E; enzyme: 2-oxoisovalerate dehydrogenase subunit alpha, mitochondrial (BCKDHA), 2-oxoisovalerate dehydrogenase subunit beta, mitochondrial (BCKDHB); EC 1.2.4.4; in Mitochondrial Matrix
41. S-(3-Methylbutanoyl)-dihydrolipoamide-E + Coenzyme A => Isovaleryl-CoA + Dihydrolipoamide; enzyme: Lipoamide acyltransferase component of branched-chain alpha-keto acid dehydrogenase complex, mitochondrial (DBT); EC 2.3.1.168; in Mitochondrion
42. electron-transfer flavoprotein + Isovaleryl-CoA => Reduced electron-transfer flavoprotein + 3-Methylcrotonyl-CoA; enzyme: Isovaleryl-CoA dehydrogenase, mitochondrial (IVD); EC 1.3.8.4; in Mitochondrion
43. electron-transfer flavoprotein + Isovaleryl-CoA <=> Reduced electron-transfer flavoprotein + 3-Methylcrotonyl-CoA; enzyme: Medium-chain specific acyl-CoA dehydrogenase, mitochondrial (ACADM); EC 1.3.8.7; in Mitochondrion

Linked pathways
Pyrimidine Metabolism (SMP0000046) via (S)-beta-Aminoisobutyric acid; Citric Acid Cycle (SMP0000057) via Acetyl-CoA, Succinyl-CoA; Propanoate Metabolism (SMP0000016) via Propionyl-CoA

Proteins
3-hydroxyisobutyrate dehydrogenase, mitochondrial (HIBADH, P31937); Enoyl-CoA hydratase, mitochondrial (ECHS1, P30084); Isovaleryl-CoA dehydrogenase, mitochondrial (IVD, P26440); Medium-chain specific acyl-CoA dehydrogenase, mitochondrial (ACADM, P11310); Short-chain specific acyl-CoA dehydrogenase, mitochondrial (ACADS, P16219); Aldehyde oxidase (AOX1, Q06278); 3-hydroxyacyl-CoA dehydrogenase type-2 (HSD17B10, Q99714); Short/branched chain specific acyl-CoA dehydrogenase, mitochondrial (ACADSB, P45954); Methylmalonate-semialdehyde dehydrogenase [acylating], mitochondrial (ALDH6A1, Q02252); Dihydrolipoyl dehydrogenase, mitochondrial (DLD, P09622); Aldehyde dehydrogenase, mitochondrial (ALDH2, P05091); Hydroxymethylglutaryl-CoA lyase, mitochondrial (HMGCL, P35914); Branched-chain-amino-acid aminotransferase, cytosolic (BCAT1, P54687); 2-oxoisovalerate dehydrogenase subunit alpha, mitochondrial (BCKDHA, P12694); 2-oxoisovalerate dehydrogenase subunit beta, mitochondrial (BCKDHB, P21953); 3-ketoacyl-CoA thiolase, mitochondrial (ACAA2, P42765); Hydroxymethylglutaryl-CoA synthase, mitochondrial (HMGCS2, P54868); Acetyl-CoA acetyltransferase, mitochondrial (ACAT1, P24752); Methylcrotonoyl-CoA carboxylase subunit alpha, mitochondrial (MCCC1, Q96RQ3); Methylcrotonoyl-CoA carboxylase beta chain, mitochondrial (MCCC2, Q9HCC0); 4-aminobutyrate aminotransferase, mitochondrial (ABAT, P80404); Propionyl-CoA carboxylase alpha chain, mitochondrial (PCCA, P05165); Propionyl-CoA carboxylase beta chain, mitochondrial (PCCB, P05166); Succinyl-CoA:3-ketoacid coenzyme A transferase 1, mitochondrial (OXCT1, P55809); 3-hydroxyisobutyryl-CoA hydrolase, mitochondrial (HIBCH, Q6NVY1); Isobutyryl-CoA dehydrogenase, mitochondrial (ACAD8, Q9UKU7); Methylglutaconyl-CoA hydratase, mitochondrial (AUH, Q13825); Lipoamide acyltransferase component of branched-chain alpha-keto acid dehydrogenase complex, mitochondrial (DBT, P11182)

Metabolites
(S)-3-Hydroxyisobutyric acid; (S)-3-Hydroxyisobutyryl-CoA; (S)-Methylmalonic acid semialdehyde; (S)-beta-Aminoisobutyric acid; 2-Methyl-1-hydroxypropyl-ThPP; 2-Methyl-3-hydroxybutyryl-CoA; 2-Methylacetoacetyl-CoA; 2-Methylbutyryl-CoA; 3-Hydroxy-3-methylglutaryl-CoA; 3-Hydroxyisovaleryl-CoA; 3-Methyl-1-hydroxybutyl-ThPP; 3-Methyl-2-oxovaleric acid; 3-Methylcrotonyl-CoA; 3-Methylglutaconyl-CoA; Acetoacetic acid; Acetoacetyl-CoA; Acetyl-CoA; Adenosine diphosphate; Adenosine triphosphate; Carbon dioxide; Coenzyme A; Dihydrolipoamide; Hydrogen Ion; Hydrogen carbonate; Hydrogen peroxide; Isobutyryl-CoA; Isovaleryl-CoA; Ketoleucine; L-Glutamic acid; L-Isoleucine; L-Leucine; L-Valine; Lipoamide; Methacrylyl-CoA; Methylmalonic acid; NAD; NADH; Oxoglutaric acid; Oxygen; Phosphate; Propionyl-CoA; R-Methylmalonyl-CoA; Reduced electron-transfer flavoprotein; S-(2-Methylbutanoyl)-dihydrolipoamide; S-(2-Methylpropionyl)-dihydrolipoamide-E; S-(3-Methylbutanoyl)-dihydrolipoamide-E; S-Methylmalonyl-CoA; Succinic acid; Succinyl-CoA; Thiamine pyrophosphate; Tiglyl-CoA; Water; electron-transfer flavoprotein; α-Ketoisovaleric acid

References
PMID 16602101, PMID 3326738, PMID 21104317, PMID 22326532, PMID 2365818, PMID 8651316, PMID 21844576, PMID 1420356, PMID 14702039, PMID 8406489, PMID 3693355, PMID 3278312